MNXR202242: reaction in the MetaNetX namespace

Reaction: acetyl-CoA + N-terminal L-methionyl-[protein] = N-terminal N(alpha)-acetyl-L-methionyl-[protein] + CoA
Not balanced or not checked.

The same reaction in each source database:
- Rhea 75239: N-terminal L-methionyl-[protein] + acetyl-CoA = N-terminal N(alpha)-acetyl-L-methionyl-[protein] + CoA + H(+)
